MNXR113999: N-acetyl-L-aspartate:L-glutamate ligase (ADP, N-acetyl-L-aspartyl-L-glutamyl-L-glutamate-forming)

Reaction: N-acetyl-L-aspartyl-L-glutamyl-L-glutamate + 2 H(+) + 2 ADP + 2 phosphate = N-acetyl-L-aspartate + 2 ATP + 2 L-glutamate
Mass and charge balanced.
Compounds:
- N-acetyl-L-aspartyl-L-glutamyl-L-glutamate (MNXM146183; chebi:76935), C16H19N3O11, charge -4, SMILES CC(=O)N[C@@H](CC(=O)[O-])C(=O)N[C@@H](CCC(=O)[O-])C(=O)N[C@@H](CCC(=O)[O-])C(=O)[O-]
- H(+) (MNXM1; mnx:PROTON), H, charge 1, SMILES [H+]
- ADP (MNXM40333; chebi:456216), C10H12N5O10P2, charge -3, SMILES NC1=NC=NC2=C1N=CN2[C@@H]1O[C@H](COP(=O)([O-])OP(=O)([O-])[O-])[C@@H](O)[C@H]1O
- phosphate (MNXM9; chebi:43474), HO4P, charge -2, SMILES [H]OP(=O)([O-])[O-]
- N-acetyl-L-aspartate (MNXM2139; chebi:16953), C6H7NO5, charge -2, SMILES CC(=O)N[C@@H](CC(=O)[O-])C(=O)[O-]
- ATP (MNXM3; chebi:30616), C10H12N5O13P3, charge -4, SMILES NC1=NC=NC2=C1N=CN2[C@@H]1O[C@H](COP(=O)([O-])OP(=O)([O-])OP(=O)([O-])[O-])[C@@H](O)[C@H]1O
- L-glutamate (MNXM741173; chebi:29985), C5H8NO4, charge -1, SMILES [NH3+][C@@H](CCC(=O)[O-])C(=O)[O-]
EC numbers: 6.3.2.42 (N-acetylaspartylglutamylglutamate synthase)

The same reaction in each source database:
- KEGG R10679 (N-acetyl-L-aspartate:L-glutamate ligase (ADP, N-acetyl-L-aspartyl-L-glutamyl-L-glutamate-forming)): 2 ATP + N-Acetyl-L-aspartate + 2 L-Glutamate <=> 2 ADP + 2 Orthophosphate + N-Acetylaspartylglutamylglutamate
- MetaCyc RXN-15267: 2 ATP + N-acetyl-L-aspartate + 2 L-glutamate => 2 ADP + 2 phosphate + N-acetyl-alpha-L-aspartyl-L-glutamyl-L-glutamate + 2 H+
- Rhea 40039: N-acetyl-L-aspartate + 2 L-glutamate + 2 ATP = N-acetyl-L-aspartyl-L-glutamyl-L-glutamate + 2 ADP + 2 phosphate + 2 H(+)
- ModelSEED rxn40421 (N-acetyl-L-aspartate:L-glutamate ligase (ADP, N-acetyl-L-aspartyl-L-glutamyl-L-glutamate-forming)): 2 ATP + 2 L-Glutamate + N-Acetyl-L-aspartate = 2 ADP + 2 Phosphate + 2 H+ + N-Acetylaspartylglutamylglutamate
